# Leuprorelin
KEGG drug group DG00730

## Class
Hormonal agent
DG01494  Gonadotropin-releasing hormone receptor agonist

## Members
D08113  Leuprolide (USAN); Leuprorelin (INN)
D00989  Leuprolide acetate (USP); Leuprorelin acetate (JP18)  <JP/US>
D12337  Leuprolide mesylate (USAN)  <US>

## Comment
ATC code: L02AE02
